MNXR180468: Arogenate Dehydrogenase

Reaction: CO2 (MNXM13) + NADPH (MNXM738702) + L-tyrosine (MNXM76) = Arogenate (MNXM491599) + NADP(+) (MNXM5)
Not balanced or not checked.
EC numbers: 1.3.1.43 (arogenate dehydrogenase)

The same reaction in each source database:
- ModelSEED rxn33966 (Arogenate Dehydrogenase; JM_Cre_319): NADP + Arogenate = NADPH + CO2 + H+ + L-Tyrosine
